Candidate Homo sapiens genes, from OCR of the figure and alias matching: PARP15, PARP4, MMP24, PARP1, MMP2, MMP3, MMP21, MMP1, MMP9, MMP10, MMP7, MMP8, BCL2, MET, MMP15, PARP3, MMP17, MMP19, MMP27, MMP16, MMP28, MMP23B, MMP20, MMP25, BAX, TNKS2, PARP9, PARP10, TNKS, PARP6, TIPARP, PARP14, PARP16, PARP2, PARP11, PARP12, TP53, MMP12, MMP13, MMP14, MMP11, PARP8

Caption: Cellular pathway of the effects of MET + PTX-induced growth inhibition and apoptosis of PCa cells. MET + PTX increased oxidative stress, and decreased MMP and ATP levels in PCa cells. MET + PTX upregulated the production of P53, PARP, capase3/9, Bax, Cyto-C, and downregulated the production of Bcl-2, promoting the release of Cyto-C, increasing caspase-3/7 activities, and potentiating apoptosis in PCa cells. Bax, Bcl-2-associated X protein; Bcl-2, B-cell lymphoma 2; CytoC, cytochrome c; MET, metformin; MMP, mitochondrial membrane potential; PARP, poly (ADP-ribose) polymerase; PCa, prostate cancer; PTX, paclitaxel.
Paper: Combination of metformin and paclitaxel suppresses proliferation and induces apoptosis of human prostate cancer cells via oxidative stress and targeting the mitochondria-dependent pathway. Yuwan Zhao, et al. Oncol Lett. 2019 May;17(5):4277-4284. PMC6444335, F7
Pathway figure: Cellular pathway of the effects of MET + PTX-induced growth inhibition and apoptosis of PCa cells
